Reaction: PMF (MNXM01) [side 1] + D-asparagine (MNXM7235) [side 1] = PMF (MNXM01) [side 2] + D-asparagine (MNXM7235) [side 2]
Mass and charge balanced. Transport between compartments.
Compounds:
- PMF (MNXM01; mnx:PMF), H, charge 1, SMILES [H+]
- D-asparagine (MNXM7235; chebi:74337), C4H8N2O3, charge 0, SMILES NC(=O)C[C@@H]([NH3+])C(=O)[O-]

The same reaction in each source database:
- ModelSEED: H+ [outside] + D-Asparagine [outside] = H+ [inside] + D-Asparagine [inside]

Names: D-Asparagine transport in via proton symport

Source identifiers: ModelSEED rxn05711
MetaNetX MNXR134998
